Type: protein
Organism: Homo sapiens

Targets:
1. [this protein] is a component of COPII vesicle (complex). PMID 30605680
2. [this protein] is a component of GATOR2 (complex). PMID 23723239
3. [this protein] is a component of NPC (complex). PMID 27016207

Regulator: SEC13
Identifier: P55735
Protein name: Protein SEC13 homolog